Data on one enzyme class from the literature (BRENDA)
Reaction: precorrin-2 + NAD+ = sirohydrochlorin + NADH + H+

Natural substrates and products:
- precorrin-2 + NAD+ -> sirohydrochlorin + NADH + H+; Saccharomyces cerevisiae, Staphylococcus aureus, Staphylococcus aureus Newman, Salmonella enterica subsp. enterica serovar Typhimurium [Warren 2002, Schubert 2002, Videira 2020, Pennington 2020]
- precorrin-2 + NAD+ -> sirohydrochlorin + NADH + H+ (bifunctional dehydrogenase and ferrochelatase, second of three steps leading to formation of siroheme from uroporphyrinogen III); Saccharomyces cerevisiae [Schubert 2002]
- precorrin-2 + NAD+ -> sirohydrochlorin + NADH + H+ (multifunctional protein involved in S-adenosyl-L-methionine-dependent methylation, pyridine dinucleotide dependent dehydrogenation, and ferrochelation, second of three steps leading to formation of siroheme from uroporphyrinogen III); Escherichia coli, Escherichia coli CR252 [Warren 1994]
- precorrin-2 + NAD+ -> sirohydrochlorin + NADH + H+ (precorrin-2 is the precursor of both siroheme and B12, first reaction specific to B12 synthesis, second of three steps leading to formation of siroheme from uroporphyrinogen III); Salmonella enterica subsp. enterica serovar Typhimurium [Fazzio 1996]
- precorrin-2 + NAD+ -> sirohydrochlorin + NADH + H+ (second of three steps leading to formation of siroheme from uroporphyrinogen III); Rhizobium etli [Tate 1997]
- precorrin-2 + NAD+ -> sirohydrochlorin + NADH + H+ (siroheme and cobalamin biosynthesis, second of three steps leading to formation of siroheme from uroporphyrinogen III); Saccharomyces cerevisiae, Priestia megaterium, Priestia megaterium DSM 509 [Raux 1999, Raux 2003]
- precorrin-2 + NAD+ -> sirohydrochlorin + NADH + H+ (tetrapyrrole and cobalamin biosynthesis, second of three steps leading to formation of siroheme from uroporphyrinogen III); Salmonella enterica [Stroupe 2003]
- sirohydrochlorin + Fe2+ -> siroheme + H+; Salmonella enterica subsp. enterica serovar Typhimurium [Pennington 2020]

Substrates and products:
- large multifunctional protein that catalyzes four diverse reactions, 2 S-adensyl-L-methionine-dependent methylations, NAD+-dependent tetrapyrrole dehydrogenation and metal chelation; Salmonella enterica [Stroupe 2003]
- precorrin-2 + NAD+ -> sirohydrochlorin + NADH + H+; Saccharomyces cerevisiae, Escherichia coli, Escherichia coli CR252, Salmonella enterica subsp. enterica serovar Typhimurium, Rhizobium etli, Salmonella enterica, Priestia megaterium [Raux 1999, Warren 1994, Fazzio 1996, Tate 1997, Stroupe 2003, Schubert 2008]
- precorrin-2 + NAD+ -> sirohydrochlorin + NADH + H+ (unlike Met8p and CysG, SirC has no chelatase activity); Priestia megaterium, Priestia megaterium DSM 509 [Raux 2003]

Cofactors:
- NAD+; Escherichia coli, Priestia megaterium [Warren 1994, Schubert 2008]
- NAD+ (beta-NAD+-dependent dehydrogenation of precorrin-2); Saccharomyces cerevisiae [Schubert 2002]
- NAD+ (dependent on); Staphylococcus aureus, Salmonella enterica subsp. enterica serovar Typhimurium [Videira 2020, Pennington 2020]

Metals and ions:
- Co2+ (enzyme catalyzes cobalt insertion leading to B12 synthesis); Salmonella enterica subsp. enterica serovar Typhimurium [Fazzio 1996]
- Fe2+ (enzyme catalyzes iron insertion leading to siroheme synthesis); Salmonella enterica subsp. enterica serovar Typhimurium [Fazzio 1996]

KM:
- 0.34 mM for NAD+ (at pH 8.0 and 25°C); Staphylococcus aureus [Videira 2020]

Specific activity:
- 0.00088 µmol/min/mg (dehydrogenase activity, mutant S128D); Salmonella enterica [Stroupe 2003]
- 0.00993 µmol/min/mg (dehydrogenase activity, wild-type); Salmonella enterica [Stroupe 2003]
- 0.0112 µmol/min/mg (wild-type); Saccharomyces cerevisiae [Schubert 2002]
- 0.0133 µmol/min/mg (mutant H237A); Saccharomyces cerevisiae [Schubert 2002]
- 0.0332 µmol/min/mg (dehydrogenase activity, mutant S128A); Salmonella enterica [Stroupe 2003]
- 0.06 µmol/min/mg; Priestia megaterium [Raux 2003]
- 0.062 µmol/min/mg (at pH 8.0 and 25°C); Staphylococcus aureus [Videira 2020]

Post-translational modification:
- phosphoprotein; Salmonella enterica [Stroupe 2003]

Variants:
- D104A (inactive); Salmonella enterica subsp. enterica serovar Typhimurium [Pennington 2020]
- D141A (site-directed mutagenesis); Saccharomyces cerevisiae [Schubert 2002]
- G22D (site-directed mutagenesis); Saccharomyces cerevisiae [Schubert 2002]
- H237A (site-directed mutagenesis); Saccharomyces cerevisiae [Schubert 2002]
- K270I (site-directed mutagenesis); Salmonella enterica [Stroupe 2003]
- L250A (site-directed mutagenesis); Salmonella enterica [Stroupe 2003]
- N385A (site-directed mutagenesis); Salmonella enterica [Stroupe 2003]
- P133H (inactive); Salmonella enterica subsp. enterica serovar Typhimurium [Pennington 2020]
- R260A (inactive); Salmonella enterica subsp. enterica serovar Typhimurium [Pennington 2020]
- S128A (site-directed mutagenesis); Salmonella enterica [Stroupe 2003]
- S128A (the variant is more active for dehydrogenation and chelation than wild type enzyme); Salmonella enterica subsp. enterica serovar Typhimurium [Pennington 2020]
- S128D (site-directed mutagenesis); Salmonella enterica [Stroupe 2003]

Subunits:
- x * 25000, SDS-PAGE; Staphylococcus aureus [Videira 2020]
- dimer (2 * 22000, homodimer, SDS-PAGE); Priestia megaterium [Raux 2003]
- homodimer; Saccharomyces cerevisiae [Schubert 2002]
- homodimer (2 * 29000, SDS-PAGE); Escherichia coli [Warren 1994]
- homodimer (2 * 50000); Salmonella enterica [Stroupe 2003]

Molecular weight:
- 22000 Da (2 * 22000, homodimer, SDS-PAGE); Priestia megaterium [Raux 2003]
- 27990 Da (predicted gene derived molecular mass); Escherichia coli [Warren 1994]
- 29000 Da (SDS-PAGE); Escherichia coli [Warren 1994]
- 45000 Da (gel filtration); Priestia megaterium [Raux 2003]
- 50000 Da (2 * 50000); Salmonella enterica [Stroupe 2003]
- 60000 Da (gel filtration); Escherichia coli [Warren 1994]

Crystal structure:
- hanging drop vapour diffusion method; Priestia megaterium [Schubert 2008]
- orthorhombic space group P2(1)2(1)2(1), unit cell dimensions a = 60.73 A, b = 121.49 A, c = 130.79 A; Salmonella enterica [Stroupe 2003]
- S128A mutant enzyme bound to precorrin-2, sirohydrochlorin, and a cobalt-sirohydrochlorin product, hanging drop vapor diffusion method, using 100 mM MES pH 5.0, 500 mM NaCl, 1% (v/v) 2-mercaptoethanol and 10-20% (w/v) PEG4000; Salmonella enterica subsp. enterica serovar Typhimurium [Pennington 2020]
- space group C2, a : 156.1 A,b : 81.2 A, c : 104.2 A; Saccharomyces cerevisiae [Schubert 2002]

Cloning:
- expressed as recombinant protein; Escherichia coli [Warren 1994]
- expressed in Escherichia coli BL21(DE3)pLysS(codon+) cells; Priestia megaterium [Schubert 2008]
- expressed in Escherichia coli BL21Star(DE3)pLysS cells; Staphylococcus aureus [Videira 2020]
- expressed in Escherichia coli LMG194 cells; Salmonella enterica subsp. enterica serovar Typhimurium [Pennington 2020]
- MET8 mutants complemented by Salmonella typhimurium cysG, cloned and expressed in Escherichia coli; Saccharomyces cerevisiae [Raux 1999]
- recombinantly overproduced in Escherichia coli; Salmonella enterica [Stroupe 2003]
- sequenced and overproduced, sirABC gene cluster complements Escherichia coli cysG mutants; Priestia megaterium [Raux 2003]

Purification:
- Ni-NTA column chromatography; Salmonella enterica subsp. enterica serovar Typhimurium [Pennington 2020]
- Ni2+ chelating column chromatography; Priestia megaterium [Schubert 2008]
- Ni2+ Sepharose column chromatography; Staphylococcus aureus [Videira 2020]

Enzyme: EC 1.3.1.76: precorrin-2 dehydrogenase.
Class: Oxidoreductases > Acting on the CH-CH group of donors > With NAD+ or NADP+ as acceptor
Synonyms: cobaltochelatase, CysG, CysG enzyme, cysG gene product, EC 2.1.1.107, Met8p, precorrin-2 dehydrogenase, S-adenosyl-L-methionine(SAM)-dependent bismethyltransferase, dehydrogenase and ferrochelatase, SirC, siroheme synthetase
BRENDA pathways: heme metabolism; vitamin B12 metabolism
KEGG pathways: Biosynthesis of secondary metabolites; Microbial metabolism in diverse environments; Porphyrin metabolism
MetaCyc pathways: cob(II)yrinate a,c-diamide biosynthesis I (early cobalt insertion); factor 430 biosynthesis; siroheme biosynthesis
Protein:
- Saccharomyces cerevisiae, Escherichia coli, Escherichia coli CR252, Salmonella enterica subsp. enterica serovar Typhimurium, Salmonella enterica [Warren 2002, Warren 1994, Fazzio 1996, Stroupe 2003]
- yeast; Saccharomyces cerevisiae [Raux 1999]
- A0A0H3KAM1; Staphylococcus aureus, Staphylococcus aureus Newman [Videira 2020]
- cysG (O50477) (formerly Rhizobium leguminosarum biovar phaseoli, wild-type strain CE3, mutant strain CTNUX8); Rhizobium etli [Tate 1997]
- cysG (P25924); Salmonella enterica subsp. enterica serovar Typhimurium [Pennington 2020]
- MET8 (P15807) (MET8 (P15807): yeast); Saccharomyces cerevisiae [Schubert 2002]
- sirC (P61818); Priestia megaterium [Schubert 2008]
- sirC (P61818) (DSM509); Priestia megaterium, Priestia megaterium DSM 509 [Raux 2003]
Names used:
- cobaltochelatase; Saccharomyces cerevisiae [Raux 1999]
- CysG; Escherichia coli, Salmonella enterica subsp. enterica serovar Typhimurium, Rhizobium etli, Salmonella enterica, Staphylococcus aureus [Warren 1994, Fazzio 1996, Tate 1997, Stroupe 2003, Videira 2020, Pennington 2020]
- CysG enzyme; Salmonella enterica subsp. enterica serovar Typhimurium [Fazzio 1996]
- cysG gene product; Rhizobium etli [Tate 1997]
- CysG2; Staphylococcus aureus [Videira 2020]
- EC 2.1.1.107 (multifunctional protein, first of three steps leading to formation of siroheme from uroporphyrinogen III); Salmonella enterica [Stroupe 2003]
- Met8p; Saccharomyces cerevisiae [Raux 1999, Schubert 2002]
- P2D; Staphylococcus aureus [Videira 2020]
- precorrin-2 dehydrogenase; Priestia megaterium [Raux 2003]
- S-adenosyl-L-methionine(SAM)-dependent bismethyltransferase, dehydrogenase and ferrochelatase; Salmonella enterica [Stroupe 2003]
- SirC; Priestia megaterium, Staphylococcus aureus [Raux 2003, Schubert 2008, Videira 2020]
- siroheme synthase; Salmonella enterica subsp. enterica serovar Typhimurium [Pennington 2020]
- siroheme synthetase (multifunctional protein catalyzing all 3 final steps leading to siroheme from uroporphyrinogen III); Rhizobium etli [Tate 1997]

References:
[Raux 1999] Raux, E.; McVeigh, T.; Peters, S.E.; Leustek, T.; Warren, M.J. The role of Saccharomyces cerevisiae MET1p and MET8p in sirohaem and cobalamin biosynthesis (1999), Biochem. J., 338, 701-708.
[Warren 2002] Warren, M.J.; Raux, E.; Schubert, H.L.; Escalante-Semerena, J.C. The biosynthesis of adenosylcobalamin (vitamin B12) (2002), Nat. Prod. Rep., 19, 390-412.
[Schubert 2002] Schubert, H.L.; Raux, E.; Brindley, A.A.; Leech, H.K.; Wilson, K.S.; Hill, C.P.; Warren, M.J. The structure of Saccharomyces cerevisiae Met8p, a bifunctional dehydrogenase and ferrochelatase (2002), EMBO J., 21, 2068-2075.
[Warren 1994] Warren, M.J.; Bolt, E.L.; Roessner, C.A.; Scott, A.I.; Spencer, J.B.; Woodcock, S.C. Gene dissection demonstrates that the Escherichia coli cysG gene encodes a multifunctional protein (1994), Biochem. J., 302, 837-844.
[Raux 2003] Raux, E.; Leech, H.K.; Beck, R.; Schubert, H.L.; Santander, P.J.; Roessner, C.A.; Scott, A.I.; Martens, J.H.; Jahn, D.; Thermes, C.; Rambach, A.; Warren, M.J. Identification and functional analysis of enzymes required for precorrin-2 dehydrogenation and metal ion insertion in the biosynthesis of sirohaem and cobalamin in Bacillus megaterium (2003), Biochem. J., 370, 505-516.
[Fazzio 1996] Fazzio, T.G.; Roth, J.R. Evidence that the CysG protein catalyzes the first reaction specific to B12 synthesis in Salmonella typhimurium, insertion of cobalt (1996), J. Bacteriol., 178, 6952-6959.
[Tate 1997] Tate, R.; Riccio, A.; Iaccarino, M.; Patriarca, E.J. A cysG mutant strain of Rhizobium etli pleiotropically defective in sulfate and nitrate assimilation (1997), J. Bacteriol., 179, 7343-7350.
[Stroupe 2003] Stroupe, M.E.; Leech, H.K.; Daniels, D.S.; Warren, M.J.; Getzoff, E.D. CysG structure reveals tetrapyrrole-binding features and novel regulation of siroheme biosynthesis (2003), Nat. Struct. Biol., 10, 1064-1073.
[Schubert 2008] Schubert, H.L.; Rose, R.S.; Leech, H.K.; Brindley, A.A.; Hill, C.P.; Rigby, S.E.; Warren, M.J. Structure and function of SirC from Bacillus megaterium - a metal binding precorrin-2 dehydrogenase (2008), Biochem. J., 415, 257-263.
[Videira 2020] Videira, M.A.M.; Lobo, S.A.L.; Sousa, F.L.; Saraiva, L.M. Identification of the sirohaem biosynthesis pathway in Staphylococcus aureus (2020), FEBS J., 287, 1537-1553 .
[Pennington 2020] Pennington, J.; Kemp, M.; McGarry, L.; Chen, Y.; Stroupe, M. Siroheme synthase orients substrates for dehydrogenase and chelatase activities in a common active site (2020), Nat. Commun., 11, 864 .